Pathway figure: Plants Saline Environment in Perception with Rhizosphere Bacteria Containing 1-Aminocyclopropane-1-Carboxylate Deaminase
Paper: Plants Saline Environment in Perception with Rhizosphere Bacteria Containing 1-Aminocyclopropane-1-Carboxylate Deaminase. Dhanashree Vijayrao Bomle, et al. Int J Mol Sci. 2021 Nov;22(21):11461. PMC8584133, F4

Caption: Signaling pathway involved in the absence of ethylene.
